Glycerophospholipid metabolism in Brucella abortus (strain 2308)

Class: Membrane lipid metabolism

Member: Glycerol-3-phosphate dehydrogenase [NAD(P)+], gene gpsA (BAB1_1889), UniProt Q2YLR3, EC 1.1.1.94
  dihydroxyacetone phosphate + NADH + H(+) => sn-glycerol 3-phosphate + NAD(+) [RHEA:11092]
  dihydroxyacetone phosphate + NADPH + H(+) => sn-glycerol 3-phosphate + NADP(+) [RHEA:11096]
  Location: Cytoplasm
  Function: Catalyzes the reduction of the glycolytic intermediate dihydroxyacetone phosphate (DHAP) to sn-glycerol 3-phosphate (G3P), the key precursor for phospholipid synthesis.
  Evidence for the pathway: by sequence model
